MNXR186319: reaction in the MetaNetX namespace

Reaction: tryprostatin B + Reduced flavin + O2 = demethoxyfumitremorgin C + Flavin + 2 H2O
Not balanced or not checked.
Compounds:
- tryprostatin B (MNXM1100309; chebi:72760), C21H25N3O2, charge 0, SMILES CC(C)=CCC1=C(C[C@@H]2NC(=O)[C@@H]3CCCN3C2=O)C2=C(C=CC=C2)N1
- Reduced flavin (MNXM728242; seedM:cpd21035), C12H11N4O2*, charge 0, SMILES [*]N1C2=CC(C)=C(C)C=C2NC2C(=O)NC(=O)N=C21
- O2 (MNXM735438; chebi:15379), O2, charge 0, SMILES O=O
- demethoxyfumitremorgin C (MNXM1100610; chebi:72767), C21H23N3O2, charge 0, SMILES CC(C)=C[C@H]1C2=C(C[C@H]3C(=O)N4CCC[C@H]4C(=O)N13)C1=C(C=CC=C1)N2
- Flavin (MNXM729101; seedM:cpd11630), C12H9N4O2*, charge 0, SMILES [*]N1C2=CC(C)=C(C)C=C2N=C2C(=O)NC(=O)N=C21
- H2O (WATER; mnx:WATER), H2O, charge 0, SMILES [H]O[H]

The same reaction in each source database:
- ModelSEED rxn45466: O2 + Reduced flavin + Tryprostatin B = 2 H2O + H+ + Flavin + demethoxyfumitremorgin C
